MNXR181836: aldehyde dehydrogenase [NAD(P)+]

Reaction: H(+) + octacosanoic acid + NADPH = NADP(+) + octacosanal + H2O
Mass and charge balanced.
EC numbers: 1.2.1.5 (aldehyde dehydrogenase [NAD(P)(+)])

The same reaction in each source database:
- ModelSEED rxn36522 (aldehyde dehydrogenase [NAD(P)+]; ALDEHYDE-DEHYDROGENASE-NADORNOP+-RXN.c.metaexp.CPD-7833_CPD-7884_NADP_NADPH; ALDH; aldehyde:NAD(P)+ oxidoreductase): H2O + NADP + octacosanal = NADPH + 2 H+ + montanate
